EC 3.4.22.B69: falcipain-2 (BRENDA) (part 1 of 2)

Pandey, K.C.; Barkan, D.T.; Sali, A.; Rosenthal, P.J. Regulatory elements within the prodomain of falcipain-2, a cysteine protease of the malaria parasite Plasmodium falciparum (2009), PLoS ONE, 4, e5694.
Organisms: Plasmodium falciparum
Natural substrates and products: Hemoglobin + H2O -> ?; the falcipain-2 prodomain efficiently inhibits falcipain-2, falcipain-2', berghepain-2, falcipain-3, cathepsin K, cathepsin L, cathepsin B, and cruzain, but it does not inhibit cathepsin C, pepsin, alpha-chymotrypsin, and collagenase
Substrates and products: benzyloxycarbonyl-Leu-Arg-7-amido-4-methylcoumarin + H2O -> benzyloxycarbonyl-Leu-Arg + 7-amino-4-methylcoumarin
Function: physiological function (falcipain-2 plays a key role in Plasmodium falciparum hydrolysis of hemoglobin)
Names used: falcipain-2

Hansen, G.; Schwarzloh, B.; Rennenberg, A.; Heussler, V.T.; Hilgenfeld, R. The macromolecular complex of ICP and falcipain-2 from Plasmodium: preparation, crystallization and preliminary X-ray diffraction analysis (2011), Acta Crystallogr. Sect. F, 67, 1406-1410.
Organisms: Plasmodium falciparum
Natural substrates and products: Hemoglobin + H2O -> ?
Subunits: monomer (1 * 37000, SDS-PAGE)
Molecular weight: 37000 Da (1 * 37000, SDS-PAGE)
Crystal structure: in complex with the inhibitory C-terminal domain of inhibitors of cysteine protease from Plasmodium berghei, sitting drop vapor diffusion method, using 200 mM sodium acetate, 27.5 mM CdCl2, 100 mM MES (pH 5.0)
Cloning: expressed in Escherichia coli Origami(DE3) cells
Purification: Ni-NTA resin column chromatography, HiTrap Q anion-exchange column chromatography, and Superdex 75 gel filtration
Names used: haemoglobinase

Huang, H.; Lu, W.; Li, X.; Cong, X.; Ma, H.; Liu, X.; Zhang, Y.; Che, P.; Ma, R.; Li, H.; Shen, X.; Jiang, H.; Huang, J.; Zhu, J. Design and synthesis of small molecular dual inhibitor of falcipain-2 and dihydrofolate reductase as antimalarial agent (2012), Bioorg. Med. Chem. Lett., 22, 958-962.
Organisms: Plasmodium falciparum
Substrates and products: N-benzyloxycarbonyl-Leu-Arg 7-amido-4-methylcoumarin + H2O -> N-benzyloxycarbonyl-Leu-Arg + 7-amino-4-methylcoumarin
Inhibitors (-): 3-[4-(benzylsulfamoyl)phenyl]-N-(2,3-dihydro-1,4-benzodioxin-6-yl)propanamide (less than 5% inhibition at 0.01 mM); 3-[4-[(2-phenylethyl)sulfamoyl]phenyl]-N-(5-phenyl-1,3,4-thiadiazol-2-yl)propanamide (94.5% inhibition at 0.01 mM); 3-[4-[(2-phenylethyl)sulfamoyl]phenyl]-N-(pyridin-2-ylmethyl)propanamide (10.7% inhibition at 0.01 mM); 3-[4-[(2-phenylethyl)sulfamoyl]phenyl]-N-(thiophen-2-ylmethyl)propanamide (15.2% inhibition at 0.01 mM); 3-[4-[(3-chloro-4-fluorophenyl)sulfamoyl]phenyl]-N-(2,3-dihydro-1,4-benzodioxin-6-yl)propanamide (32.7% inhibition at 0.01 mM); 3-[4-[(3-chloro-4-fluorophenyl)sulfamoyl]phenyl]-N-(5-ethyl-1,3,4-thiadiazol-2-yl)propanamide (45.1% inhibition at 0.01 mM); E-64 (97.4% inhibition at 0.01 mM); not inhibited by pyrimethamine; N-(1,3-benzothiazol-2-yl)-3-[4-[(2-phenylethyl)sulfamoyl]phenyl]propanamide (41.5% inhibition at 0.01 mM); N-(2,3-dihydro-1,4-benzodioxin-6-yl)-2-[4-[(2-phenylethyl)sulfamoyl]phenyl]acetamide (less than 5% inhibition at 0.01 mM); N-(2,3-dihydro-1,4-benzodioxin-6-yl)-3-[4-[(2-phenylethyl)sulfamoyl]phenyl]propanamide (23% inhibition at 0.01 mM); N-(2,3-dihydro-1,4-benzodioxin-6-yl)-3-[4-[(3,4-dimethoxyphenyl)sulfamoyl]phenyl]propanamide (6.3% inhibition at 0.01 mM); N-(2,3-dihydro-1,4-benzodioxin-6-yl)-3-[4-[(3-methoxyphenyl)sulfamoyl]phenyl]propanamide (17.9% inhibition at 0.01 mM); N-(2,3-dihydro-1,4-benzodioxin-6-yl)-4-[(2-phenylethyl)sulfamoyl]benzamide (less than 5% inhibition at 0.01 mM); N-(3,4-dimethoxyphenyl)-3-[4-[(2-phenylethyl)sulfamoyl]phenyl]propanamide (15% inhibition at 0.01 mM); N-(3-hydroxy-4-methoxyphenyl)-3-[4-[(2-phenylethyl)sulfamoyl]phenyl]propanamide (13.6% inhibition at 0.01 mM); N-(5-ethyl-1,3,4-thiadiazol-2-yl)-3-[4-[(2-phenylethyl)sulfamoyl]phenyl]propanamide (46.5% inhibition at 0.01 mM); N-(5-ethyl-1,3,4-thiadiazol-2-yl)-3-[4-[(4-fluorophenyl)sulfamoyl]phenyl]propanamide (72.9% inhibition at 0.01 mM)
IC50: 0.000017 mM for E-64 (in 100 mM sodium acetate, pH 5.5, 10 mM dithiothreitol, at 22°C); 0.0027 mM for 3-[4-[(2-phenylethyl)sulfamoyl]phenyl]-N-(5-phenyl-1,3,4-thiadiazol-2-yl)propanamide (in 100 mM sodium acetate, pH 5.5, 10 mM dithiothreitol, at 22°C); 0.007 mM for N-(5-ethyl-1,3,4-thiadiazol-2-yl)-3-[4-[(4-fluorophenyl)sulfamoyl]phenyl]propanamide (in 100 mM sodium acetate, pH 5.5, 10 mM dithiothreitol, at 22°C); 0.0081 mM for N-(5-ethyl-1,3,4-thiadiazol-2-yl)-3-[4-[(2-phenylethyl)sulfamoyl]phenyl]propanamide (in 100 mM sodium acetate, pH 5.5, 10 mM dithiothreitol, at 22°C); 0.0089 mM for N-(1,3-benzothiazol-2-yl)-3-[4-[(2-phenylethyl)sulfamoyl]phenyl]propanamide (in 100 mM sodium acetate, pH 5.5, 10 mM dithiothreitol, at 22°C); 0.0098 mM for 3-[4-[(3-chloro-4-fluorophenyl)sulfamoyl]phenyl]-N-(5-ethyl-1,3,4-thiadiazol-2-yl)propanamide (in 100 mM sodium acetate, pH 5.5, 10 mM dithiothreitol, at 22°C); 0.0132 mM for 3-[4-[(3-chloro-4-fluorophenyl)sulfamoyl]phenyl]-N-(2,3-dihydro-1,4-benzodioxin-6-yl)propanamide (in 100 mM sodium acetate, pH 5.5, 10 mM dithiothreitol, at 22°C); 0.0542 mM for N-(2,3-dihydro-1,4-benzodioxin-6-yl)-3-[4-[(2-phenylethyl)sulfamoyl]phenyl]propanamide (in 100 mM sodium acetate, pH 5.5, 10 mM dithiothreitol, at 22°C)
Names used: FP-2

Ettari, R.; Zappala, M.; Micale, N.; Grazioso, G.; Giofre, S.; Schirmeister, T.; Grasso, S. Peptidomimetics containing a vinyl ketone warhead as falcipain-2 inhibitors (2011), Eur. J. Med. Chem., 46, 2058-2065.
Organisms: Plasmodium falciparum
Natural substrates and products: Hemoglobin + H2O -> ?
Substrates and products: Cbz-Phe-Arg-7-amido-4-methylcoumarin + H2O -> Cbz-Phe-Arg + 7-amino-4-methylcoumarin
Inhibitors (-): (4-chloro-2-trifluoromethyl-phenyl)-carbamic acid 5-methyl-2-oxo-1-[(4-oxo-pent-2-enylcarbamoyl)-methyl]-2,3-dihydro-1H-benzo[e][1,4] diazepin-3-methyl ester; 2-[3-(isobutylamino-methyl)-2-oxo-5-phenyl-2,3-dihydrobenzo[e][1,4]diazepin-1-yl]-N-(4-oxo-pent-2-enyl)-acetamide; E-64; N-(4-oxo-pent-2-enyl)-2-(2-oxo-5-phenyl-3-morpholin-1-ylmethyl-2,3-dihydro-benzo[e][1,4]diazepin-1-yl)-acetamide; N-(4-oxo-pent-2-enyl)-2-(2-oxo-5-phenyl-3-piperidin-1-ylmethyl-2,3-dihydro-benzo[e][1,4] diazepin-1-yl)-acetamide (80% inhibition at 0.1 mM, no inhibition at 0.03 mM); [(3R)-2-oxo-1-(2-oxo-2-[[(2E)-4-oxopent-2-en-1-yl]amino]ethyl)-5-phenyl-2,3-dihydro-1H-1,4-benzodiazepin-3-yl]methyl [4-chloro-2-(trifluoromethyl)phenyl]carbamate
Ki: 0.00029 mM for E-64 (in 50 mM sodium acetate buffer, pH 5.5 containing 10 mM dithiothreitol, at 22°C); 0.1 mM for 2-[3-(isobutylamino-methyl)-2-oxo-5-phenyl-2,3-dihydrobenzo[e][1,4]diazepin-1-yl]-N-(4-oxo-pent-2-enyl)-acetamide (Ki above 0.1 mM, in 50 mM sodium acetate buffer, pH 5.5 containing 10 mM dithiothreitol, at 22°C)
Names used: FP-2

Rizzi, L.; Sundararaman, S.; Cendic, K.; Vaiana, N.; Korde, R.; Sinha, D.; Mohmmed, A.; Malhotra, P.; Romeo, S. Design and synthesis of protein-protein interaction mimics as Plasmodium falciparum cysteine protease, falcipain-2 inhibitors (2011), Eur. J. Med. Chem., 46, 2083-2090.
Organisms: Plasmodium falciparum
Natural substrates and products: Hemoglobin + H2O -> ?
Substrates and products: Z-Phe-Arg-7-amido-4-methylcoumarin + H2O -> Z-Phe-Arg + 7-amino-4-methylcoumarin
Inhibitors (-): chicken egg white cystatin; E-64; leupeptide; RLLGAP-(cis-4-aminocyclohexane carboxylic acid)-QLVSGI; RLLGAP-(cis-4-aminocyclohexane carboxylic acid)-QLVSGI-betaAla-betaAla-PW; RLLGAP-gamma-aminobutyric acid-QLVSGI; RLLGAP-gamma-aminobutyric acid-QLVSGI-betaAla-betaAla-PW; RLLGAPV-(cis-4-aminocyclohexane carboxylic acid)-RQLVSGI (63% inhibition at 0.005 mM); RLLGAPV-(cis-4-aminocyclohexane carboxylic acid)-RQLVSGI-betaAla-betaAla-PW; RLLGAPV-gamma-aminobutyric acid-RQLVSGI (57% inhibition at 0.005 mM); RLLGAPV-gamma-aminobutyric acid-RQLVSGI-betaAla-betaAla-PW
Ki: 0.0000065 mM for chicken egg white cystatin (in 100 mM NaOAc, 10 mM dithiothreitol, at 22°C, pH not specified in the publication); 0.002 mM for RLLGAPV-(cis-4-aminocyclohexane carboxylic acid)-RQLVSGI (in 100 mM NaOAc, 10 mM dithiothreitol, at 22°C, pH not specified in the publication); 0.0025 mM for RLLGAPV-gamma-aminobutyric acid-RQLVSGI (in 100 mM NaOAc, 10 mM dithiothreitol, at 22°C, pH not specified in the publication); 0.0025 mM for RLLGAPV-(cis-4-aminocyclohexane carboxylic acid)-RQLVSGI-betaAla-betaAla-PW (in 100 mM NaOAc, 10 mM dithiothreitol, at 22°C, pH not specified in the publication)
Purification: Ni-NTA column chromatography
Names used: FP-2

Micale, N.; Cinellu, M.A.; Maiore, L.; Sannella, A.R.; Severini, C.; Schirmeister, T.; Gabbiani, C.; Messori, L. Selected gold compounds cause pronounced inhibition of Falcipain 2 and effectively block P. falciparum growth in vitro (2011), J. Inorg. Biochem., 105, 1576-1579.
Organisms: Plasmodium falciparum
Natural substrates and products: Hemoglobin + H2O -> ?
Substrates and products: Cbz-Phe-Arg-7-amido-4-methylcoumarin + H2O -> Cbz-Phe-Arg + 7-amino-4-methylcoumarin
Inhibitors (-): (1,1-dioxido-3-oxo-1,2-benzothiazol-2(3H)-yl)(1,3,5-triaza-7-phosphatricyclo[3.3.1.13,7]decane-kappaP)gold (24% inhibition at 0.02 mM); auranofin (30% inhibition at 0.02 mM); chloro[N-[1-(hydroxy-kappaO)-3-methylbutan-2-yl]pyridine-2-carboxamidato(2-)-kappa2N1,N2]aurate(2-) (43% inhibition at 0.02 mM); cisplatin (43% inhibition at 0.02 mM); dichloro[3-(propan-2-yl)-2-(pyridin-2-yl-kappaN)-4,5-dihydro-1,3-oxazol-3-ium-kappaN]aurate(1-) hexafluorophosphate (59% inhibition at 0.02 mM); potassium bis(1,1-dioxido-3-oxo-1,2-benzothiazol-2(3H)-yl)aurate(1-) (66% inhibition at 0.02 mM); [3-benzyl-2-(pyridin-2-yl-kappaN)-4,5-dihydro-1,3-oxazol-3-ium-kappaN](dichloro)aurate(1-) hexafluorophosphate (54% inhibition at 0.02 mM)
Names used: Fp2

Ehmke, V.; Kilchmann, F.; Heindl, C.; Cui, K.; Huang, J.; Schirmeister, T.; Diederich, F. Peptidomimetic nitriles as selective inhibitors for the malarial cysteine protease falcipain-2 (2011), MedChemComm, 2, 800-804.
Organisms: Plasmodium falciparum
Protein: Q9N6S8
Natural substrates and products: Hemoglobin + H2O -> ?
Inhibitors (-): benzyl (1-[[(2S)-2-cyanopyrrolidin-1-yl]carbonyl]cyclohexyl)carbamate; benzyl [1-[(2-oxoethyl)carbamoyl]cyclohexyl]carbamate; benzyl [1-[(cyanomethyl)amino]-2-methyl-1-oxopropan-2-yl]carbamate; benzyl [1-[(cyanomethyl)carbamoyl]cyclohexyl]carbamate; E-64; N-(cyanomethyl)-1-([[(1S,2S)-2-phenylcyclopropyl]carbonyl]amino)cyclohexanecarboxamide; N-(cyanomethyl)-1-[(3-cyclopentylpropanoyl)amino]cyclohexanecarboxamide; N-(cyanomethyl)-1-[(cyclopentylacetyl)amino]cyclohexanecarboxamide; N-(cyanomethyl)-1-[[3-(2,3-dimethoxyphenyl)propanoyl]amino]cyclohexanecarboxamide; N-(cyanomethyl)-1-[[3-(2-methoxyphenyl)propanoyl]amino]cyclohexanecarboxamide; N-(cyanomethyl)-1-[[3-(4-methoxyphenyl)propanoyl]amino]cyclohexanecarboxamide; N-(cyanomethyl)-1-[[3-(furan-2-yl)propanoyl]amino]cyclohexanecarboxamide; N-(cyanomethyl)-1-[[3-(pyridin-3-yl)propanoyl]amino]cyclohexanecarboxamide; N-(cyanomethyl)-1-[[3-(thiophen-2-yl)propanoyl]amino]cyclohexanecarboxamide
Ki: 0.000065 mM for benzyl [1-[(2-oxoethyl)carbamoyl]cyclohexyl]carbamate (pH and temperature not specified in the publication); 0.0012 mM for benzyl [1-[(cyanomethyl)carbamoyl]cyclohexyl]carbamate (pH and temperature not specified in the publication); 0.0021 mM for N-(cyanomethyl)-1-([[(1S,2S)-2-phenylcyclopropyl]carbonyl]amino)cyclohexanecarboxamide (pH and temperature not specified in the publication); 0.0052 mM for N-(cyanomethyl)-1-[[3-(2-methoxyphenyl)propanoyl]amino]cyclohexanecarboxamide (pH and temperature not specified in the publication); 0.0073 mM for N-(cyanomethyl)-1-[[3-(2,3-dimethoxyphenyl)propanoyl]amino]cyclohexanecarboxamide (pH and temperature not specified in the publication); 0.0076 mM for N-(cyanomethyl)-1-[(cyclopentylacetyl)amino]cyclohexanecarboxamide (pH and temperature not specified in the publication); 0.0082 mM for N-(cyanomethyl)-1-[(3-cyclopentylpropanoyl)amino]cyclohexanecarboxamide (pH and temperature not specified in the publication); 0.0088 mM for N-(cyanomethyl)-1-[[3-(thiophen-2-yl)propanoyl]amino]cyclohexanecarboxamide (pH and temperature not specified in the publication); 0.0089 mM for N-(cyanomethyl)-1-[[3-(4-methoxyphenyl)propanoyl]amino]cyclohexanecarboxamide (pH and temperature not specified in the publication); 0.0094 mM for N-(cyanomethyl)-1-[[3-(pyridin-3-yl)propanoyl]amino]cyclohexanecarboxamide (pH and temperature not specified in the publication); 0.0172 mM for N-(cyanomethyl)-1-[[3-(furan-2-yl)propanoyl]amino]cyclohexanecarboxamide (pH and temperature not specified in the publication)
Names used: falcipain 2

Marques, A.F.; Gomes, P.S.; Oliveira, P.L.; Rosenthal, P.J.; Pascutti, P.G.; Lima, L.M. Allosteric regulation of the Plasmodium falciparum cysteine protease falcipain-2 by heme (2015), Arch. Biochem. Biophys., 573, 92-99.
Organisms: Plasmodium falciparum
Natural substrates and products: Hemoglobin + H2O -> ?
Substrates and products: Z-Phe-Arg-7-amido-4-methylcoumarin + H2O -> Z-Phe-Arg + 7-amino-4-methylcoumarin
Inhibitors (-): 3,3'-(3,7,12,17-tetramethylporphyrin-2,18-diyl)dipropanoic acid; bilirubin; coproporphyrin; deuteroporphyrin IX 2,4 (4,2) hydroxyvinyl; deuteroporphyrin IX 2-vinyl, 4-hydroxymethyl; heme (heme inhibits falcipain-2 activity against both human hemoglobin and chromogenic peptide substrates through a noncompetitive-like mechanism); isohematoporphyrin IX; mesoporphyrin IX dimethyl ester; N-methyl mesoporphyrin; N-methyl protoporphyrin IX; protoporphyrin IX
IC50: 0.00037 mM for N-methyl protoporphyrin IX (at pH 5.5 and 37°C); 0.00048 mM for deuteroporphyrin IX 2,4 (4,2) hydroxyvinyl (at pH 5.5 and 37°C); 0.000515 mM for heme (at pH 5.5 and 37°C); 0.00055 mM for protoporphyrin IX (at pH 5.5 and 37°C); 0.00062 mM for deuteroporphyrin IX 2-vinyl, 4-hydroxymethyl (at pH 5.5 and 37°C); 0.0009 mM for coproporphyrin (at pH 5.5 and 37°C); 0.002 mM for 3,3'-(3,7,12,17-tetramethylporphyrin-2,18-diyl)dipropanoic acid (at pH 5.5 and 37°C); 0.002 mM for isohematoporphyrin IX (at pH 5.5 and 37°C); 0.003 mM for bilirubin (at pH 5.5 and 37°C); 0.005 mM for N-methyl mesoporphyrin (IC50 above 0.005 mM, at pH 5.5 and 37°C); 0.005 mM for mesoporphyrin IX dimethyl ester (IC50 above 0.005 mM, at pH 5.5 and 37°C)
Localisation: food vacuole
pH optimum: 5-6
Cloning: expressed in Escherichia coli
Purification: nickel affinity column chromatography and Q Sepharose column chromatography
Names used: FP-2

Singh, A.K.; Rajendran, V.; Pant, A.; Ghosh, P.C.; Singh, N.; Latha, N.; Garg, S.; Pandey, K.C.; Singh, B.K.; Rathi, B. Design, synthesis and biological evaluation of functionalized phthalimides: A new class of antimalarials and inhibitors of falcipain-2, a major hemoglobinase of malaria parasite (2015), Bioorg. Med. Chem., 23, 1817-1827.
Organisms: Plasmodium falciparum
Natural substrates and products: Hemoglobin + H2O -> ?
Substrates and products: Z-Leu-Arg-7-amido-4-methylcoumarin + H2O -> Z-Leu-Arg + 7-amino-4-methylcoumarin
Inhibitors (-): (S)-2-(1-(4-benzylpiperidin-1-yl)-1-oxo-3-phenylpropan-2-yl)isoindoline-1,3-dione; (S)-2-(1-(4-benzylpiperidin-1-yl)-3-methyl-1-oxobutan-2-yl)isoindoline-1,3-dione; (S)-2-(1-(4-benzylpiperidin-1-yl)-4-methyl-1-oxopentan-2-yl)isoindoline-1,3-dione; 2,2'-((2S,2'S)-piperazine-1,4-diylbis(1-oxo-3-phenylpropane-2,1-diyl))bis(isoindoline-1,3-dione); 2,2'-((2S,2'S)-piperazine-1,4-diylbis(3-methyl-1-oxobutane-2,1-diyl))bis(isoindoline-1,3-dione); 2,2'-((2S,2'S)-piperazine-1,4-diylbis(4-methyl-1-oxopentane-2,1-diyl))bis(isoindoline-1,3-dione); 2,2'-((2S,2'S,3R,3'R)-piperazine-1,4-diylbis(3-methyl-1-oxopentane-2,1-diyl))bis(isoindoline-1,3-dione); 2-((2S,3S)-1-(4-benzylpiperidin-1-yl)-3-methyl-1-oxopentan-2-yl)isoindoline-1,3-dione; 2-[(2S)-1-(morpholin-4-yl)-1-oxo-3-phenylpropan-2-yl]-1H-isoindole-1,3(2H)-dione; 2-[(2S)-1-oxo-3-phenyl-1-(piperidin-1-yl)propan-2-yl]-1H-isoindole-1,3(2H)-dione; 2-[(2S)-1-oxo-3-phenyl-1-(pyrrolidin-1-yl)propan-2-yl]-1H-isoindole-1,3(2H)-dione; 2-[(2S)-3-methyl-1-(morpholin-4-yl)-1-oxobutan-2-yl]-1H-isoindole-1,3(2H)-dione; 2-[(2S)-3-methyl-1-oxo-1-(piperidin-1-yl)butan-2-yl]-1H-isoindole-1,3(2H)-dione; 2-[(2S)-3-methyl-1-oxo-1-(pyrrolidin-1-yl)butan-2-yl]-1H-isoindole-1,3(2H)-dione; 2-[(2S)-4-methyl-1-(morpholin-4-yl)-1-oxopentan-2-yl]-1H-isoindole-1,3(2H)-dione; 2-[(2S)-4-methyl-1-oxo-1-(piperidin-1-yl)pentan-2-yl]-1H-isoindole-1,3(2H)-dione; 2-[(2S)-4-methyl-1-oxo-1-(pyrrolidin-1-yl)pentan-2-yl]-1H-isoindole-1,3(2H)-dione; 2-[(2S,3R)-3-methyl-1-(morpholin-4-yl)-1-oxopentan-2-yl]-1H-isoindole-1,3(2H)-dione; 2-[(2S,3R)-3-methyl-1-oxo-1-(piperidin-1-yl)pentan-2-yl]-1H-isoindole-1,3(2H)-dione; 2-[(2S,3R)-3-methyl-1-oxo-1-(pyrrolidin-1-yl)pentan-2-yl]-1H-isoindole-1,3(2H)-dione; artemisinin; Chloroquine diphosphate
IC50: 0.000066 mM for Chloroquine diphosphate (in 100 mM acetate buffer pH 5.5, at 37°C); 0.000159 mM for artemisinin (in 100 mM acetate buffer pH 5.5, at 37°C); 0.00597 mM for 2,2'-((2S,2'S,3R,3'R)-piperazine-1,4-diylbis(3-methyl-1-oxopentane-2,1-diyl))bis(isoindoline-1,3-dione) (in 100 mM acetate buffer pH 5.5, at 37°C); 0.01216 mM for (S)-2-(1-(4-benzylpiperidin-1-yl)-1-oxo-3-phenylpropan-2-yl)isoindoline-1,3-dione (in 100 mM acetate buffer pH 5.5, at 37°C); 0.01689 mM for 2,2'-((2S,2'S)-piperazine-1,4-diylbis(3-methyl-1-oxobutane-2,1-diyl))bis(isoindoline-1,3-dione) (in 100 mM acetate buffer pH 5.5, at 37°C); 0.03605 mM for 2-[(2S)-1-oxo-3-phenyl-1-(piperidin-1-yl)propan-2-yl]-1H-isoindole-1,3(2H)-dione (in 100 mM acetate buffer pH 5.5, at 37°C); 0.04423 mM for (S)-2-(1-(4-benzylpiperidin-1-yl)-4-methyl-1-oxopentan-2-yl)isoindoline-1,3-dione (in 100 mM acetate buffer pH 5.5, at 37°C); 0.04824 mM for (S)-2-(1-(4-benzylpiperidin-1-yl)-3-methyl-1-oxobutan-2-yl)isoindoline-1,3-dione (in 100 mM acetate buffer pH 5.5, at 37°C); 0.04943 mM for 2-[(2S)-1-(morpholin-4-yl)-1-oxo-3-phenylpropan-2-yl]-1H-isoindole-1,3(2H)-dione (in 100 mM acetate buffer pH 5.5, at 37°C); 0.0527 mM for 2,2'-((2S,2'S)-piperazine-1,4-diylbis(1-oxo-3-phenylpropane-2,1-diyl))bis(isoindoline-1,3-dione) (in 100 mM acetate buffer pH 5.5, at 37°C); 0.05379 mM for 2-((2S,3S)-1-(4-benzylpiperidin-1-yl)-3-methyl-1-oxopentan-2-yl)isoindoline-1,3-dione (in 100 mM acetate buffer pH 5.5, at 37°C); 0.06057 mM for 2-[(2S,3R)-3-methyl-1-(morpholin-4-yl)-1-oxopentan-2-yl]-1H-isoindole-1,3(2H)-dione (in 100 mM acetate buffer pH 5.5, at 37°C); 0.0876 mM for 2-[(2S)-1-oxo-3-phenyl-1-(pyrrolidin-1-yl)propan-2-yl]-1H-isoindole-1,3(2H)-dione (in 100 mM acetate buffer pH 5.5, at 37°C); 0.1067 mM for 2-[(2S,3R)-3-methyl-1-oxo-1-(piperidin-1-yl)pentan-2-yl]-1H-isoindole-1,3(2H)-dione (in 100 mM acetate buffer pH 5.5, at 37°C); 0.1305 mM for 2-[(2S)-3-methyl-1-oxo-1-(piperidin-1-yl)butan-2-yl]-1H-isoindole-1,3(2H)-dione (in 100 mM acetate buffer pH 5.5, at 37°C); 0.1393 mM for 2-[(2S)-4-methyl-1-(morpholin-4-yl)-1-oxopentan-2-yl]-1H-isoindole-1,3(2H)-dione (in 100 mM acetate buffer pH 5.5, at 37°C); 0.1416 mM for 2-[(2S)-3-methyl-1-oxo-1-(pyrrolidin-1-yl)butan-2-yl]-1H-isoindole-1,3(2H)-dione (in 100 mM acetate buffer pH 5.5, at 37°C); 0.1464 mM for 2-[(2S,3R)-3-methyl-1-oxo-1-(pyrrolidin-1-yl)pentan-2-yl]-1H-isoindole-1,3(2H)-dione (in 100 mM acetate buffer pH 5.5, at 37°C); 0.203 mM for 2,2'-((2S,2'S)-piperazine-1,4-diylbis(4-methyl-1-oxopentane-2,1-diyl))bis(isoindoline-1,3-dione) (in 100 mM acetate buffer pH 5.5, at 37°C); 0.2056 mM for 2-[(2S)-3-methyl-1-(morpholin-4-yl)-1-oxobutan-2-yl]-1H-isoindole-1,3(2H)-dione (in 100 mM acetate buffer pH 5.5, at 37°C); 0.2179 mM for 2-[(2S)-4-methyl-1-oxo-1-(piperidin-1-yl)pentan-2-yl]-1H-isoindole-1,3(2H)-dione (in 100 mM acetate buffer pH 5.5, at 37°C); 0.2362 mM for 2-[(2S)-4-methyl-1-oxo-1-(pyrrolidin-1-yl)pentan-2-yl]-1H-isoindole-1,3(2H)-dione (in 100 mM acetate buffer pH 5.5, at 37°C)
Names used: Fp2

Sharma, R.K.; Younis, Y.; Mugumbate, G.; Njoroge, M.; Gut, J.; Rosenthal, P.J.; Chibale, K. Synthesis and structure-activity-relationship studies of thiazolidinediones as antiplasmodial inhibitors of the Plasmodium falciparum cysteine protease falcipain-2 (2015), Eur. J. Med. Chem., 90, 507-518.
Organisms: Plasmodium falciparum, Plasmodium falciparum W2
Substrates and products: D-Val-Leu-Arg-7-amido-4-methylcoumarin + H2O -> D-Val-Leu-Arg + 7-amino-4-methylcoumarin [Plasmodium falciparum, Plasmodium falciparum W2]
Inhibitors (-): (5Z)-3-(2,4-difluorobenzyl)-5-(2,4,6-trimethoxybenzylidene)-1,3-thiazolidine-2,4-dione [Plasmodium falciparum]; (5Z)-3-(3-methoxybenzyl)-5-(2,4,6-trimethoxybenzylidene)-1,3-thiazolidine-2,4-dione [Plasmodium falciparum]; (5Z)-3-(4-fluorobenzyl)-5-(2,4,6-trimethoxybenzylidene)-1,3-thiazolidine-2,4-dione [Plasmodium falciparum]; (5Z)-3-(4-methylbenzyl)-5-(2,4,6-trimethoxybenzylidene)-1,3-thiazolidine-2,4-dione [Plasmodium falciparum]; (5Z)-3-benzyl-5-(2,4,6-trimethoxybenzylidene)-1,3-thiazolidine-2,4-dione [Plasmodium falciparum]; (5Z)-3-ethyl-5-(2,4,6-trimethoxybenzylidene)-1,3-thiazolidine-2,4-dione [Plasmodium falciparum]; (5Z)-3-methyl-5-(2,4,6-trimethoxybenzylidene)-1,3-thiazolidine-2,4-dione [Plasmodium falciparum]; (5Z)-3-[4-(trifluoromethyl)benzyl]-5-(2,4,6-trimethoxybenzylidene)-1,3-thiazolidine-2,4-dione [Plasmodium falciparum]; (5Z)-5-(2,4,6-trimethoxybenzylidene)-1,3-thiazolidine-2,4-dione [Plasmodium falciparum]; 3-adamantyl-5-(2,4,6-trimethoxybenzylidene)-1,3-thiazolidine-2,4-dione [Plasmodium falciparum]; 3-[2-oxo-2-(4-(2-chlorophenyl)piperazin-1-yl)ethyl]-5-(2,4,6-trimethoxybenzylidene)-1,3-thiazolidine-2,4-dione [Plasmodium falciparum]; 3-[2-oxo-2-(4-(3-chlorophenyl)piperazin-1-yl)ethyl]-5-(2,4,6-trimethoxybenzylidene)-1,3-thiazolidine-2,4-dione [Plasmodium falciparum]; 3-[2-oxo-2-(4-(4-chlorophenyl)piperazin-1-yl)ethyl]-5-(2,4,6-trimethoxybenzylidene)-1,3-thiazolidine-2,4-dione [Plasmodium falciparum]; 3-[2-oxo-2-(4-(4-cyanophenyl)piperazin-1-yl)ethyl]-5-(2,4,6-trimethoxybenzylidene)-1,3-thiazolidine-2,4-dione [Plasmodium falciparum]; 3-[2-oxo-2-(4-(4-methoxyphenyl)piperazin-1-yl)ethyl]-5-(2,4,6-trimethoxybenzylidene)-1,3-thiazolidine-2,4-dione [Plasmodium falciparum]; 3-[2-oxo-2-(4-cyclohexylpiperazin-1-yl)ethyl]-5-(2,4,6-trimethoxybenzylidene)-1,3-thiazolidine-2,4-dione [Plasmodium falciparum]; 3-[2-oxo-2-(4-methylpiperazin-1-yl)ethyl]-5-(2,4,6-trimethoxybenzylidene)-1,3-thiazolidine-2,4-dione [Plasmodium falciparum]; 3-[2-oxo-2-(4-phenoxypiperazin-1-yl)ethyl]-5-(2,4,6-trimethoxybenzylidene)-1,3-thiazolidine-2,4-dione [Plasmodium falciparum]; 3-[2-oxo-2-(4-phenylpiperazin-1-yl)ethyl]-1,3-thiazolidine-2,4-dione [Plasmodium falciparum]; 3-[2-oxo-2-(4-phenylpiperazin-1-yl)ethyl]-5-(2,4,6-trimethoxybenzylidene)1,3-thiazolidine-2,4-dione [Plasmodium falciparum]; 3-[2-oxo-2-(4-phenylpiperazin-1-yl)ethyl]-5-(2,4-dichlorobenzylidene)1,3-thiazolidine-2,4-dione [Plasmodium falciparum]; 3-[2-oxo-2-(4-phenylpiperazin-1-yl)ethyl]-5-(2,4-dimethoxybenzylidene)1,3-thiazolidine-2,4-dione [Plasmodium falciparum]; 3-[2-oxo-2-(4-phenylpiperazin-1-yl)ethyl]-5-(2,5-ditrifluoromethylbenzylidene)1,3-thiazolidine-2,4-dione [Plasmodium falciparum]; 3-[2-oxo-2-(4-phenylpiperazin-1-yl)ethyl]-5-(2-bromobenzylidene)1,3-thiazolidine-2,4-dione [Plasmodium falciparum]; 3-[2-oxo-2-(4-phenylpiperazin-1-yl)ethyl]-5-(2-chlorobenzylidene)1,3-thiazolidine-2,4-dione [Plasmodium falciparum]; 3-[2-oxo-2-(4-phenylpiperazin-1-yl)ethyl]-5-(2-trifluoromethoxybenzylidene)1,3-thiazolidine-2,4-dione [Plasmodium falciparum]; 3-[2-oxo-2-(4-phenylpiperazin-1-yl)ethyl]-5-(3,4-difluorobenzylidene)1,3-thiazolidine-2,4-dione [Plasmodium falciparum]; 3-[2-oxo-2-(4-phenylpiperazin-1-yl)ethyl]-5-(3-carboxybenzylidene)1,3-thiazolidine-2,4-dione [Plasmodium falciparum]; 3-[2-oxo-2-(4-phenylpiperazin-1-yl)ethyl]-5-(3-fluorobenzylidene)1,3-thiazolidine-2,4-dione [Plasmodium falciparum]; 3-[2-oxo-2-(4-phenylpiperazin-1-yl)ethyl]-5-(3-isopropylbenzylidene)1,3-thiazolidine-2,4-dione [Plasmodium falciparum]; 3-[2-oxo-2-(4-phenylpiperazin-1-yl)ethyl]-5-(3-methoxybenzylidene)1,3-thiazolidine-2,4-dione [Plasmodium falciparum]; 3-[2-oxo-2-(4-phenylpiperazin-1-yl)ethyl]-5-(3-methylbenzylidene)1,3-thiazolidine-2,4-dione [Plasmodium falciparum]; 3-[2-oxo-2-(4-phenylpiperazin-1-yl)ethyl]-5-(3-trifluoromethoxybenzylidene)1,3-thiazolidine-2,4-dione [Plasmodium falciparum]; 3-[2-oxo-2-(4-phenylpiperazin-1-yl)ethyl]-5-(4-chlorobenzylidene)1,3-thiazolidine-2,4-dione [Plasmodium falciparum]
Inhibitors (-): 3-[2-oxo-2-(4-phenylpiperazin-1-yl)ethyl]-5-(4-fluorobenzylidene)1,3-thiazolidine-2,4-dione [Plasmodium falciparum]; 3-[2-oxo-2-(4-phenylpiperazin-1-yl)ethyl]-5-(4-methoxybenzylidene)1,3-thiazolidine-2,4-dione [Plasmodium falciparum]; 3-[2-oxo-2-(4-phenylpiperazin-1-yl)ethyl]-5-(4-methylbenzylidene)1,3-thiazolidine-2,4-dione [Plasmodium falciparum]; 3-[2-oxo-2-(4-phenylpiperazin-1-yl)ethyl]-5-(4-trifluoromethoxybenzylidene)1,3-thiazolidine-2,4-dione [Plasmodium falciparum]; 3-[2-oxo-2-(4-phenylpiperazin-1-yl)ethyl]-5-(4-trifluoromethylbenzylidene) [Plasmodium falciparum]; 3-[2-oxo-2-(4-phenylpiperazin-1-yl)ethyl]-5-benzylidene-1,3-thiazolidine-2,4-dione [Plasmodium falciparum]; 3-[2-oxo-2-(4-pyridylpiperazin-1-yl)ethyl]-5-(2,4,6-trimethoxybenzylidene)-1,3-thiazolidine-2,4-dione [Plasmodium falciparum]; 3-[2-oxo-2-(piperazin-1-yl)ethyl]-5-(2,4,6-trimethoxybenzylidene)-1,3-thiazolidine-2,4-dione [Plasmodium falciparum]; artesunate [Plasmodium falciparum]; Chloroquine [Plasmodium falciparum]; E-64 [Plasmodium falciparum]; [(5Z)-2,4-dioxo-5-(2,4,6-trimethoxybenzylidene)-1,3-thiazolidin-3-yl]acetic acid [Plasmodium falciparum]
IC50: 0.000047 mM for E-64 (in 100 mM sodium acetate, pH 5.5, at 22°C) [Plasmodium falciparum]; 0.01123 mM for 3-[2-oxo-2-(4-(4-chlorophenyl)piperazin-1-yl)ethyl]-5-(2,4,6-trimethoxybenzylidene)-1,3-thiazolidine-2,4-dione (in 100 mM sodium acetate, pH 5.5, at 22°C) [Plasmodium falciparum]; 0.01224 mM for 3-[2-oxo-2-(4-(4-cyanophenyl)piperazin-1-yl)ethyl]-5-(2,4,6-trimethoxybenzylidene)-1,3-thiazolidine-2,4-dione (in 100 mM sodium acetate, pH 5.5, at 22°C) [Plasmodium falciparum]; 0.01264 mM for 3-[2-oxo-2-(4-(2-chlorophenyl)piperazin-1-yl)ethyl]-5-(2,4,6-trimethoxybenzylidene)-1,3-thiazolidine-2,4-dione (in 100 mM sodium acetate, pH 5.5, at 22°C) [Plasmodium falciparum]; 0.01344 mM for 3-[2-oxo-2-(4-phenylpiperazin-1-yl)ethyl]-5-(4-trifluoromethoxybenzylidene)1,3-thiazolidine-2,4-dione (in 100 mM sodium acetate, pH 5.5, at 22°C) [Plasmodium falciparum]; 0.0158 mM for 3-[2-oxo-2-(4-phenylpiperazin-1-yl)ethyl]-5-(2-chlorobenzylidene)1,3-thiazolidine-2,4-dione (in 100 mM sodium acetate, pH 5.5, at 22°C) [Plasmodium falciparum]; 0.01625 mM for 3-[2-oxo-2-(4-(3-chlorophenyl)piperazin-1-yl)ethyl]-5-(2,4,6-trimethoxybenzylidene)-1,3-thiazolidine-2,4-dione (in 100 mM sodium acetate, pH 5.5, at 22°C) [Plasmodium falciparum]; 0.01804 mM for 3-[2-oxo-2-(4-phenylpiperazin-1-yl)ethyl]-5-(4-trifluoromethylbenzylidene) (in 100 mM sodium acetate, pH 5.5, at 22°C) [Plasmodium falciparum]; 0.02388 mM for 3-[2-oxo-2-(4-phenylpiperazin-1-yl)ethyl]-5-(2-bromobenzylidene)1,3-thiazolidine-2,4-dione (in 100 mM sodium acetate, pH 5.5, at 22°C) [Plasmodium falciparum]; 0.02389 mM for 3-[2-oxo-2-(4-phenylpiperazin-1-yl)ethyl]-5-(3-isopropylbenzylidene)1,3-thiazolidine-2,4-dione (in 100 mM sodium acetate, pH 5.5, at 22°C) [Plasmodium falciparum]; 0.02908 mM for (5Z)-3-(2,4-difluorobenzyl)-5-(2,4,6-trimethoxybenzylidene)-1,3-thiazolidine-2,4-dione (in 100 mM sodium acetate, pH 5.5, at 22°C) [Plasmodium falciparum]; 0.02908 mM for 3-adamantyl-5-(2,4,6-trimethoxybenzylidene)-1,3-thiazolidine-2,4-dione (in 100 mM sodium acetate, pH 5.5, at 22°C) [Plasmodium falciparum]; 0.03325 mM for 3-[2-oxo-2-(4-phenylpiperazin-1-yl)ethyl]-5-(3-fluorobenzylidene)1,3-thiazolidine-2,4-dione (in 100 mM sodium acetate, pH 5.5, at 22°C) [Plasmodium falciparum]; 0.03375 mM for 3-[2-oxo-2-(4-phenoxypiperazin-1-yl)ethyl]-5-(2,4,6-trimethoxybenzylidene)-1,3-thiazolidine-2,4-dione (in 100 mM sodium acetate, pH 5.5, at 22°C) [Plasmodium falciparum]; 0.03528 mM for 3-[2-oxo-2-(4-phenylpiperazin-1-yl)ethyl]-5-(2,5-ditrifluoromethylbenzylidene)1,3-thiazolidine-2,4-dione (in 100 mM sodium acetate, pH 5.5, at 22°C) [Plasmodium falciparum]; 0.03528 mM for 3-[2-oxo-2-(4-phenylpiperazin-1-yl)ethyl]-5-(2-trifluoromethoxybenzylidene)1,3-thiazolidine-2,4-dione (in 100 mM sodium acetate, pH 5.5, at 22°C) [Plasmodium falciparum]; 0.03624 mM for (5Z)-3-benzyl-5-(2,4,6-trimethoxybenzylidene)-1,3-thiazolidine-2,4-dione (in 100 mM sodium acetate, pH 5.5, at 22°C) [Plasmodium falciparum]; 0.0388 mM for 3-[2-oxo-2-(4-phenylpiperazin-1-yl)ethyl]-5-benzylidene-1,3-thiazolidine-2,4-dione (in 100 mM sodium acetate, pH 5.5, at 22°C) [Plasmodium falciparum]; 0.04335 mM for (5Z)-3-(4-methylbenzyl)-5-(2,4,6-trimethoxybenzylidene)-1,3-thiazolidine-2,4-dione (in 100 mM sodium acetate, pH 5.5, at 22°C) [Plasmodium falciparum]; 0.04497 mM for 3-[2-oxo-2-(4-phenylpiperazin-1-yl)ethyl]-5-(3-trifluoromethoxybenzylidene)1,3-thiazolidine-2,4-dione (in 100 mM sodium acetate, pH 5.5, at 22°C) [Plasmodium falciparum]; 0.04533 mM for 3-[2-oxo-2-(4-phenylpiperazin-1-yl)ethyl]-5-(3-methylbenzylidene)1,3-thiazolidine-2,4-dione (in 100 mM sodium acetate, pH 5.5, at 22°C) [Plasmodium falciparum]; 0.04571 mM for 3-[2-oxo-2-(4-phenylpiperazin-1-yl)ethyl]-5-(4-methylbenzylidene)1,3-thiazolidine-2,4-dione (in 100 mM sodium acetate, pH 5.5, at 22°C) [Plasmodium falciparum]; 0.04784 mM for (5Z)-5-(2,4,6-trimethoxybenzylidene)-1,3-thiazolidine-2,4-dione (in 100 mM sodium acetate, pH 5.5, at 22°C) [Plasmodium falciparum]; 0.05 mM for 3-[2-oxo-2-(4-phenylpiperazin-1-yl)ethyl]-5-(2,4,6-trimethoxybenzylidene)1,3-thiazolidine-2,4-dione (IC50 above 0.05 mM, in 100 mM sodium acetate, pH 5.5, at 22°C) [Plasmodium falciparum]
IC50: 0.05 mM for 3-[2-oxo-2-(4-phenylpiperazin-1-yl)ethyl]-1,3-thiazolidine-2,4-dione (IC50 above 0.05 mM, in 100 mM sodium acetate, pH 5.5, at 22°C) [Plasmodium falciparum]; 0.05 mM for 3-[2-oxo-2-(4-phenylpiperazin-1-yl)ethyl]-5-(2,4-dimethoxybenzylidene)1,3-thiazolidine-2,4-dione (IC50 above 0.05 mM, in 100 mM sodium acetate, pH 5.5, at 22°C) [Plasmodium falciparum]; 0.05 mM for 3-[2-oxo-2-(4-phenylpiperazin-1-yl)ethyl]-5-(3-methoxybenzylidene)1,3-thiazolidine-2,4-dione (IC50 above 0.05 mM, in 100 mM sodium acetate, pH 5.5, at 22°C) [Plasmodium falciparum]; 0.05 mM for 3-[2-oxo-2-(4-phenylpiperazin-1-yl)ethyl]-5-(4-methoxybenzylidene)1,3-thiazolidine-2,4-dione (IC50 above 0.05 mM, in 100 mM sodium acetate, pH 5.5, at 22°C) [Plasmodium falciparum]; 0.05 mM for 3-[2-oxo-2-(4-phenylpiperazin-1-yl)ethyl]-5-(4-fluorobenzylidene)1,3-thiazolidine-2,4-dione (IC50 above 0.05 mM, in 100 mM sodium acetate, pH 5.5, at 22°C) [Plasmodium falciparum]; 0.05 mM for 3-[2-oxo-2-(4-phenylpiperazin-1-yl)ethyl]-5-(3,4-difluorobenzylidene)1,3-thiazolidine-2,4-dione (IC50 above 0.05 mM, in 100 mM sodium acetate, pH 5.5, at 22°C) [Plasmodium falciparum]; 0.05 mM for 3-[2-oxo-2-(4-phenylpiperazin-1-yl)ethyl]-5-(4-chlorobenzylidene)1,3-thiazolidine-2,4-dione (IC50 above 0.05 mM, in 100 mM sodium acetate, pH 5.5, at 22°C) [Plasmodium falciparum]; 0.05 mM for 3-[2-oxo-2-(4-phenylpiperazin-1-yl)ethyl]-5-(2,4-dichlorobenzylidene)1,3-thiazolidine-2,4-dione (IC50 above 0.05 mM, in 100 mM sodium acetate, pH 5.5, at 22°C) [Plasmodium falciparum]; 0.05 mM for 3-[2-oxo-2-(4-phenylpiperazin-1-yl)ethyl]-5-(3-carboxybenzylidene)1,3-thiazolidine-2,4-dione (IC50 above 0.05 mM, in 100 mM sodium acetate, pH 5.5, at 22°C) [Plasmodium falciparum]; 0.05 mM for [(5Z)-2,4-dioxo-5-(2,4,6-trimethoxybenzylidene)-1,3-thiazolidin-3-yl]acetic acid (IC50 above 0.05 mM, in 100 mM sodium acetate, pH 5.5, at 22°C) [Plasmodium falciparum]; 0.05 mM for 3-[2-oxo-2-(piperazin-1-yl)ethyl]-5-(2,4,6-trimethoxybenzylidene)-1,3-thiazolidine-2,4-dione (IC50 above 0.05 mM, in 100 mM sodium acetate, pH 5.5, at 22°C) [Plasmodium falciparum]; 0.05 mM for 3-[2-oxo-2-(4-methylpiperazin-1-yl)ethyl]-5-(2,4,6-trimethoxybenzylidene)-1,3-thiazolidine-2,4-dione (IC50 above 0.05 mM, in 100 mM sodium acetate, pH 5.5, at 22°C) [Plasmodium falciparum]; 0.05 mM for 3-[2-oxo-2-(4-cyclohexylpiperazin-1-yl)ethyl]-5-(2,4,6-trimethoxybenzylidene)-1,3-thiazolidine-2,4-dione (IC50 above 0.05 mM, in 100 mM sodium acetate, pH 5.5, at 22°C) [Plasmodium falciparum]; 0.05 mM for 3-[2-oxo-2-(4-pyridylpiperazin-1-yl)ethyl]-5-(2,4,6-trimethoxybenzylidene)-1,3-thiazolidine-2,4-dione (IC50 above 0.05 mM, in 100 mM sodium acetate, pH 5.5, at 22°C) [Plasmodium falciparum]; 0.05 mM for 3-[2-oxo-2-(4-(4-methoxyphenyl)piperazin-1-yl)ethyl]-5-(2,4,6-trimethoxybenzylidene)-1,3-thiazolidine-2,4-dione (IC50 above 0.05 mM, in 100 mM sodium acetate, pH 5.5, at 22°C) [Plasmodium falciparum]; 0.05 mM for (5Z)-3-methyl-5-(2,4,6-trimethoxybenzylidene)-1,3-thiazolidine-2,4-dione (IC50 above 0.05 mM, in 100 mM sodium acetate, pH 5.5, at 22°C) [Plasmodium falciparum]; 0.05 mM for (5Z)-3-ethyl-5-(2,4,6-trimethoxybenzylidene)-1,3-thiazolidine-2,4-dione (IC50 above 0.05 mM, in 100 mM sodium acetate, pH 5.5, at 22°C) [Plasmodium falciparum]; 0.05 mM for (5Z)-3-(4-fluorobenzyl)-5-(2,4,6-trimethoxybenzylidene)-1,3-thiazolidine-2,4-dione (IC50 above 0.05 mM, in 100 mM sodium acetate, pH 5.5, at 22°C) [Plasmodium falciparum]; 0.05 mM for (5Z)-3-[4-(trifluoromethyl)benzyl]-5-(2,4,6-trimethoxybenzylidene)-1,3-thiazolidine-2,4-dione (IC50 above 0.05 mM, in 100 mM sodium acetate, pH 5.5, at 22°C) [Plasmodium falciparum]; 0.05 mM for (5Z)-3-(3-methoxybenzyl)-5-(2,4,6-trimethoxybenzylidene)-1,3-thiazolidine-2,4-dione (IC50 above 0.05 mM, in 100 mM sodium acetate, pH 5.5, at 22°C) [Plasmodium falciparum]
Names used: FP-2 [Plasmodium falciparum]